MNXR186551: reaction in the MetaNetX namespace

Reaction: 3-C-gluc-tautomer-2-hydroxyflavanones = 8-C-glucosyl-flavone + H2O
Mass and charge balanced.

The same reaction in each source database:
- ModelSEED rxn45868: 3-C-gluc-tautomer-2-hydroxyflavanones = H2O + H+ + 8-C-glucosyl-flavone
